Reaction: NADP+ + Tetradecanoyl-[acp] <-> H+ + NADPH + trans-Tetradec-2-enoyl-[acp] (SABIO-RK)